EC 3.5.1.4: amidase (BRENDA) (part 6 of 8)
Reaction: a monocarboxylic acid amide + H2O = a monocarboxylate + NH3

Kimball, F.S.; Romero, F.A.; Ezzili, C.; Garfunkle, J.; Rayl, T.J.; Hochstatter, D.G.; Hwang, I.; Boger, D.L. Optimization of alpha-ketooxazole inhibitors of fatty acid amide hydrolase (2008), J. Med. Chem., 51, 937-947.
Organisms: Homo sapiens, Rattus norvegicus
Ki: 0.0000029 mM for 6-[2-(7-phenylheptanoyl)-1,3-oxazol-5-yl]pyridine-2-carbonitrile [Rattus norvegicus]; 0.000003 mM for 1-(5-iodo-1,3-oxazol-2-yl)-7-phenylheptan-1-one [Rattus norvegicus]; 0.000003 mM for 2-(3-biphenyl-4-ylpropanoyl)-N,N-dimethyl-1,3-oxazole-5-carboxamide [Rattus norvegicus]; 0.000003 mM for 3-biphenyl-4-yl-1-[5-(methylthio)-1,3-oxazol-2-yl]propan-1-one [Rattus norvegicus]; 0.000003 mM for ethyl 6-[2-(3-biphenyl-4-ylpropanoyl)-1,3-oxazol-5-yl]pyridine-2-carboxylate [Rattus norvegicus]; 0.0000032 mM for 3-(4-benzylphenyl)-1-(5-pyridin-2-yl-1,3-oxazol-2-yl)propan-1-one [Rattus norvegicus]; 0.0000034 mM for 3-(4-phenoxyphenyl)-1-(5-pyridin-2-yl-1,3-oxazol-2-yl)propan-1-one [Rattus norvegicus]; 0.0000035 mM for methyl 6-[2-(7-phenylheptanoyl)-1,3-oxazol-5-yl]pyridine-3-carboxylate [Rattus norvegicus]; 0.0000035 mM for 2-(3-biphenyl-4-ylpropanoyl)-1,3-oxazole-5-carboxamide [Rattus norvegicus]; 0.0000035 mM for methyl 6-(2-[3-[4-(phenoxymethyl)phenyl]propanoyl]-1,3-oxazol-5-yl)pyridine-3-carboxylate [Rattus norvegicus]; 0.0000036 mM for N-methyl-2-[3-[4-(phenoxymethyl)phenyl]propanoyl]-1,3-oxazole-5-carboxamide [Rattus norvegicus]; 0.000004 mM for 1-(5-iodo-1,3-oxazol-2-yl)-3-[4-(phenoxymethyl)phenyl]propan-1-one [Rattus norvegicus]; 0.000004 mM for 3-biphenyl-4-yl-1-(5-iodo-1,3-oxazol-2-yl)propan-1-one [Rattus norvegicus]; 0.0000045 mM for 2-[3-[4-(phenoxymethyl)phenyl]propanoyl]-1,3-oxazole-5-carboxamide [Rattus norvegicus]; 0.0000046 mM for 6-(2-[3-[4-(phenoxymethyl)phenyl]propanoyl]-1,3-oxazol-5-yl)pyridine-3-carboxylic acid [Rattus norvegicus]; 0.0000047 mM for 7-phenyl-1-(5-pyridin-2-yl-1,3-oxazol-2-yl)heptan-1-one [Rattus norvegicus]; 0.000005 mM for 2-(7-phenylheptanoyl)-1,3-oxazole-5-carboxamide [Rattus norvegicus]; 0.000005 mM for 3-[4-(phenoxymethyl)phenyl]-1-(5-pyridin-2-yl-1,3-oxazol-2-yl)propan-1-one [Homo sapiens]; 0.000005 mM for methyl 6-(2-[3-[4'-(thiomorpholin-4-ylmethyl)biphenyl-4-yl]propyl]-1,3-oxazol-5-yl)pyridine-2-carboxylate [Rattus norvegicus]; 0.0000054 mM for N,N-dimethyl-2-[3-(4-phenoxyphenyl)propanoyl]-1,3-oxazole-5-carboxamide [Rattus norvegicus]; 0.000006 mM for 6-(2-[3-[4-(phenoxymethyl)phenyl]propanoyl]-1,3-oxazol-5-yl)pyridine-2-carboxylic acid [Rattus norvegicus]; 0.0000066 mM for 2-[3-(4-phenoxyphenyl)propanoyl]-1,3-oxazole-5-carboxamide [Rattus norvegicus]; 0.0000067 mM for N,N-dimethyl-2-[3-[4-(phenoxymethyl)phenyl]propanoyl]-1,3-oxazole-5-carboxamide [Rattus norvegicus]; 0.000007 mM for N-methyl-2-(7-phenylheptanoyl)-1,3-oxazole-5-carboxamide [Rattus norvegicus]; 0.000007 mM for 6-[2-(7-phenylheptanoyl)-1,3-oxazol-5-yl]nicotinic acid [Rattus norvegicus]; 0.000008 mM for methyl 6-[2-(7-phenylheptanoyl)-1,3-oxazol-5-yl]pyridine-2-carboxylate [Rattus norvegicus]; 0.000008 mM for 3-biphenyl-4-yl-1-[5-(trifluoroacetyl)-1,3-oxazol-2-yl]propan-1-one [Rattus norvegicus]; 0.000009 mM for methyl 6-(2-[3-[4'-(piperidin-1-ylmethyl)biphenyl-4-yl]propyl]-1,3-oxazol-5-yl)pyridine-2-carboxylate [Rattus norvegicus]; 0.00001 mM for 1-(5-iodo-1,3-oxazol-2-yl)-3-(4-phenoxyphenyl)propan-1-one [Rattus norvegicus]; 0.00001 mM for 2-(3-biphenyl-4-ylpropanoyl)-1,3-oxazole-5-carboxylic acid [Rattus norvegicus]; 0.000011 mM for N-methyl-2-[3-(4-phenoxyphenyl)propanoyl]-1,3-oxazole-5-carboxamide [Rattus norvegicus]; 0.000013 mM for methyl 6-[2-[3-(4-phenoxyphenyl)propanoyl]-1,3-oxazol-5-yl]pyridine-2-carboxylate [Rattus norvegicus]; 0.000014 mM for 6-[2-(3-biphenyl-4-ylpropanoyl)-1,3-oxazol-5-yl]nicotinic acid [Rattus norvegicus]; 0.000016 mM for 3-biphenyl-4-yl-1-(1,3-oxazol-2-yl)propan-1-one [Rattus norvegicus]; 0.000018 mM for methyl 6-(2-[3-[4'-(pyrrolidin-1-ylmethyl)biphenyl-4-yl]propyl]-1,3-oxazol-5-yl)pyridine-2-carboxylate [Rattus norvegicus]; 0.00002 mM for 6-[2-(7-phenylheptanoyl)-1,3-oxazol-5-yl]pyridine-2-carboxylic acid [Rattus norvegicus]; 0.000021 mM for 3-[4-(phenoxymethyl)phenyl]-1-[5-[6-(1H-tetrazol-5-yl)pyridin-2-yl]-1,3-oxazol-2-yl]propan-1-one [Rattus norvegicus]; 0.000022 mM for 2-[3-[4-(phenoxymethyl)phenyl]propanoyl]-1,3-oxazole-5-carboxylic acid [Rattus norvegicus]
Ki: 0.000022 mM for 6-[2-(3-biphenyl-4-ylpropanoyl)-1,3-oxazol-5-yl]pyridine-2-carboxylic acid [Rattus norvegicus]; 0.000025 mM for 1-([4'-[3-(1,3-oxazol-2-yl)propyl]biphenyl-4-yl]methyl)piperidine [Rattus norvegicus]; 0.000025 mM for 1-(1,3-oxazol-2-yl)-3-[4-(phenoxymethyl)phenyl]propan-1-one [Rattus norvegicus]; 0.000025 mM for 3-biphenyl-4-yl-1-[5-[6-(1H-tetrazol-1-yl)pyridin-2-yl]-1,3-oxazol-2-yl]propan-1-one [Rattus norvegicus]; 0.000028 mM for 6-(2-[3-[4'-(thiomorpholin-4-ylmethyl)biphenyl-4-yl]propyl]-1,3-oxazol-5-yl)pyridine-2-carboxylic acid [Rattus norvegicus]; 0.000029 mM for methyl 6-[2-(3-[4'-[(dimethylamino)methyl]biphenyl-4-yl]propyl)-1,3-oxazol-5-yl]pyridine-2-carboxylate [Rattus norvegicus]; 0.00003 mM for 2-(7-phenylheptanoyl)-1,3-oxazole-5-carboxylic acid [Rattus norvegicus]; 0.000031 mM for methyl 6-(2-[3-[4'-(morpholin-4-ylmethyl)biphenyl-4-yl]propyl]-1,3-oxazol-5-yl)pyridine-2-carboxylate [Rattus norvegicus]; 0.000032 mM for methyl 6-[2-[3-(4-[[1-(tert-butoxycarbonyl)piperidin-4-yl]oxy]phenyl)propyl]-1,3-oxazol-5-yl]pyridine-2-carboxylate [Rattus norvegicus]; 0.000033 mM for 6-(2-[3-[4'-(piperidin-1-ylmethyl)biphenyl-4-yl]propyl]-1,3-oxazol-5-yl)pyridine-2-carboxylic acid [Rattus norvegicus]; 0.000033 mM for 6-[2-[3-(4-phenoxyphenyl)propanoyl]-1,3-oxazol-5-yl]nicotinic acid [Rattus norvegicus]; 0.00004 mM for 7-phenyl-1-[5-[6-(1H-tetrazol-5-yl)pyridin-2-yl]-1,3-oxazol-2-yl]heptan-1-one [Rattus norvegicus]; 0.000041 mM for 2-[3-(4-phenoxyphenyl)propanoyl]-1,3-oxazole-5-carboxylic acid [Rattus norvegicus]; 0.000044 mM for 5-[2-(3-biphenyl-4-ylpropanoyl)-1,3-oxazol-5-yl]pyridine-2-carboxylic acid [Rattus norvegicus]; 0.000048 mM for 1-(1,3-oxazol-2-yl)-7-phenylheptan-1-one [Rattus norvegicus]; 0.00005 mM for 4-[2-(3-biphenyl-4-ylpropanoyl)-1,3-oxazol-5-yl]pyridine-2-carboxylic acid [Rattus norvegicus]; 0.000054 mM for methyl 6-[2-[3-(4-phenoxyphenyl)propanoyl]-1,3-oxazol-5-yl]pyridine-3-carboxylate [Rattus norvegicus]; 0.000065 mM for 6-[2-[3-(4-phenoxyphenyl)propanoyl]-1,3-oxazol-5-yl]pyridine-2-carboxylic acid [Rattus norvegicus]; 0.000077 mM for 1-(1,3-oxazol-2-yl)-3-(4-phenoxyphenyl)propan-1-one [Rattus norvegicus]; 0.00012 mM for 6-[2-[3-(4-[[1-(tert-butoxycarbonyl)piperidin-4-yl]oxy]phenyl)propyl]-1,3-oxazol-5-yl]pyridine-2-carboxylic acid [Rattus norvegicus]; 0.00013 mM for 6-(2-[3-[4'-(pyrrolidin-1-ylmethyl)biphenyl-4-yl]propyl]-1,3-oxazol-5-yl)pyridine-2-carboxylic acid [Rattus norvegicus]; 0.00015 mM for 6-(2-[3-[4'-(morpholin-4-ylmethyl)biphenyl-4-yl]propyl]-1,3-oxazol-5-yl)pyridine-2-carboxylic acid [Rattus norvegicus]; 0.0011 mM for 6-[2-(3-biphenyl-4-yl-1-hydroxypropyl)-1,3-oxazol-5-yl]pyridine-2-carboxylic acid [Rattus norvegicus]; 0.0011 mM for methyl 6-[2-(3-biphenyl-4-yl-1-hydroxypropyl)-1,3-oxazol-5-yl]pyridine-3-carboxylate [Rattus norvegicus]; 0.0012 mM for 6-[2-(3-[4'-[(4-aminopiperazin-1-yl)methyl]biphenyl-4-yl]propyl)-1,3-oxazol-5-yl]pyridine-2-carboxylic acid [Rattus norvegicus]; 0.004 mM for 6-[2-(3-biphenyl-4-ylpropyl)-1,3-oxazol-5-yl]pyridine-2-carboxamide [Rattus norvegicus]; 0.0045 mM for methyl 6-(2-[3-[4-(piperidin-4-yloxy)phenyl]propyl]-1,3-oxazol-5-yl)pyridine-2-carboxylate [Rattus norvegicus]; 0.007 mM for methyl 6-[2-(3-biphenyl-4-ylpropyl)-1,3-oxazol-5-yl]pyridine-2-carboxylate [Rattus norvegicus]; 0.009 mM for methyl 6-[2-(3-biphenyl-4-yl-1-hydroxypropyl)-1,3-oxazol-5-yl]pyridine-2-carboxylate [Rattus norvegicus]; 0.01 mM for 6-[2-(3-biphenyl-4-yl-1-hydroxypropyl)-1,3-oxazol-5-yl]nicotinic acid [Rattus norvegicus]; 0.01 mM for 6-[2-(3-biphenyl-4-ylpropyl)-1,3-oxazol-5-yl]pyridine-2-carboxylic acid [Rattus norvegicus]; 0.011 mM for 6-(2-[3-[4-(piperidin-4-yloxy)phenyl]propyl]-1,3-oxazol-5-yl)pyridine-2-carboxylic acid [Rattus norvegicus]; 0.02 mM for 6-[2-(3-biphenyl-4-yl-1-hydroxypropyl)-1,3-oxazol-5-yl]pyridine-2-carboxamide [Rattus norvegicus]; 0.02 mM for 6-[2-(3-biphenyl-4-ylpropyl)-1,3-oxazol-5-yl]nicotinic acid [Rattus norvegicus]; 0.03 mM for 6-[2-(3-biphenyl-4-ylpropyl)-1,3-oxazol-5-yl]nicotinamide [Rattus norvegicus]
Ki: 0.05 mM for methyl 6-[2-(3-biphenyl-4-ylpropyl)-1,3-oxazol-5-yl]pyridine-3-carboxylate [Rattus norvegicus]

Martins, S.; Andrade, J.; Karmali, A.; Serralheiro, M.L. Screening of suitable immobilized metal chelates for adsorption of monoclonal antibodies against mutant amidase from Pseudomonas aeruginosa (2006), J. Mol. Recognit., 19, 340-347.
Organisms: Pseudomonas aeruginosa
Substrates and products: p-nitroacetanilide + H2O -> p-nitroaniline + acetate

Massi, P.; Valenti, M.; Vaccani, A.; Gasperi, V.; Perletti, G.; Marras, E.; Fezza, F.; Maccarrone, M.; Parolaro, D. 5-Lipoxygenase and anandamide hydrolase (FAAH) mediate the antitumor activity of cannabidiol, a non-psychoactive cannabinoid (2008), J. Neurochem., 104, 1091-1100.
Organisms: Homo sapiens
Source tissue: U-87MG cell (cannabidio is able to induce a concentration dependent increase of FAAH activity in U87 cells. A significantly reduced growth rate is observed in FAAH-overexpressing U87 cells, compared to wild-type controls. FAAH mediates the antitumor activity of cannabidiol)
Names used: anandamide hydrolase; FAAH

Vinod, K.Y.; Sanguino, E.; Yalamanchili, R.; Manzanares, J.; Hungund, B.L. Manipulation of fatty acid amide hydrolase functional activity alters sensitivity and dependence to ethanol (2008), J. Neurochem., 104, 233-243.
Organisms: Mus musculus
Natural substrates and products: FAAH is a key regulator in the development of ethanol dependence
Inhibitors (-): 3'-{[(E)-(cyclohexylimino)(hydroxy)methyl]oxy}biphenyl-3-carboximidic acid (the inhibitor markedly increases the preference for ethanol. The inhibitor specifically acts through FAAH)
Application: medicine (down-regulated state of FAAH - through its effects on CB1 and opioid receptor in the brain reward circuitry - promotes ethanol drinking behavior. Manipulation of the FAAH activity might represent a novel therapeutic target for the treatment of ethanol dependence)
Names used: FAAH; fatty acid amide hydrolase

Pollmann, S.; Neu, D.; Lehmann, T.; Berkowitz, O.; Schaefer, T.; Weiler, E.W. Subcellular localization and tissue specific expression of amidase 1 from Arabidopsis thaliana (2006), Planta, 224, 1241-1253.
Organisms: Arabidopsis thaliana
Natural substrates and products: indole-3-acetamide + H2O -> indole-3-acetic acid + NH3 (role of amidase 1 in auxin biosynthesis. Amidase 1 may be involved in de novo synthesis of indole-3-acetic acid in Arabidopsis thaliana)
Substrates and products: 1-naphthalene-acetamide + H2O -> 1-naphthaleneacetic acid + NH3 (about 60% of the activity with indole-3-acetamide); indole-3-acetamide + H2O -> indole-3-acetic acid + NH3; N-acylethanolamines and oleamide are not hydrolyzed signifiantly
Localisation: cytoplasm
Source tissue: leaf (sink leaves); amidase 1 expression is strongest in places of highest indole-3-acetic acid content in the plant
Cloning: recombinant fatty acid amide hydrolase is expressed in Escherichia coli TOP10 harboring the expression vector pTrcHis2 containing the full-length FAAH-cDNA
Names used: AMI1; amidase 1

Wang, Y.S.; Shrestha, R.; Kilaru, A.; Wiant, W.; Venables, B.J.; Chapman, K.D.; Blancaflor, E.B. Manipulation of Arabidopsis fatty acid amide hydrolase expression modifies plant growth and sensitivity to N-acylethanolamines (2006), Proc. Natl. Acad. Sci. USA, 103, 12197-12202.
Organisms: Arabidopsis thaliana
Natural substrates and products: AtFAAH is one, but not the only, modulator of endogenous N-acylethanolamine levels in plants (N-acylethanolamine depletion likely participates in the regulation of plant growth)
Substrates and products: N-lauroylethanolamine + H2O -> lauric acid + ethanolamine
Names used: AtFAAH; fatty acid amide hydrolase

Kotlowska, M.; Dietrich, G.; Wojtczak, M.; Karol, H.; Ciereszko, A. Effects of liquid storage on amidase activity, DNA fragmentation and motility of turkey spermatozoa (2007), Theriogenology, 67, 276-286.
Organisms: Meleagris gallopavo
Source tissue: spermatozoon (storage significantly increases amidase activity of sperm suspensions. After 24 and 48 h of storage the activity is higher than at 2.5 h by 34% and 24%)

Di Marzo, V.; Maccarrone, M. FAAH and anandamide: is 2-AG really the odd one out? (2008), Trends Pharmacol. Sci., 29, 229-233.
Organisms: Rattus norvegicus
Natural substrates and products: anandamide + H2O -> ?
Inhibitors (-): inactivation of FAAH might affect the levels of 2-arachidonoylglycerol and, hence, the activity of CB1 receptors
Source tissue: brain; hypothalamus; periaqueductal gray matter; prefrontal cortex; spinal cord
Names used: FAAH; fatty acid amide hydrolase

Giordano, C.; Ammendola, S. Characterization of mutants of Sulfolobus solfataricus signature amidase able to hydrolyse R-ketoprofen amide (2008), Protein Pept. Lett., 15, 617-623.
Organisms: Saccharolobus solfataricus
Protein: gene SsAH
Substrates and products: (R,S)-2-(3-benzoylphenyl)propanamide + H2O -> (S)-2-(3-benzoylphenyl)propanoic acid + NH3 (enantioselective for the S-enantiomer); (R,S)-ketoprofen amide + H2O -> (S)-ketoprofen + NH3 (the enzyme hydrolyzes S-ketoprofen amide to its corresponding acid in an absolutely enantioselective manner); (S)-2-(3-benzoylphenyl)propanamide + H2O -> (S)-2-(3-benzoylphenyl)propanoic acid + NH3 (ketoprofen amide, R-amide is not converted; product: ketoprofen); (S)-ibuprofen amide + H2O -> (S)-ibuprofen + NH3; benzamide + H2O -> benzoic acid + NH3; ibuprofen amide + H2O -> ibuprofen + NH3; the amidase shows high enantioselectivity for (S)-arylpropionic amides, it is active on nitriles, molecular modelling, overview
KM: 0.000096 mM for ketoprofen amide
kcat: 887 s-1 for ketoprofen amide
Specific activity: 0.19 µmol/min/mg (>99% enantiomeric excess); 0.52 µmol/min/mg; 16 µmol/min/mg (purified recombinant wild-type enzyme)
Variants: identification of three independent SsAH mutants, SsAH-7, SsAH-14 and SsAH-15, that hydrolyze R-ketoprofen amide, although the mutations do not specifically affect residues near the active site, or directly interacting with the substrate, computational models of their three-dimensional structure, overview. Sequence comparison of wild-type and mutants enzymes, overview; after random mutagenesis 3 mutants are characterized
pH optimum: 7.5 (assay at)
Temperature optimum: 70 °C (assay at)
Cloning: expression of gene SsAH in Escherichia coli strain BL21(DE3) as soluble, active protein, sequence comparison of wild-type and mutants enzymes, overview
Purification: recombinant enzyme 2.35fold from Escherichia coli strain BL21(DE3) by anion exchange chromatography
Application: synthesis (the enzyme is useful for production of optically pure S-arylpropionic acids)
Names used: amidase; signature amidase

Vaidya, B.K.; Mutalik, S.R.; Joshi, R.M.; Nene, S.N.; Kulkarni, B.D. Enhanced production of amidase from Rhodococcus erythropolis MTCC 1526 by medium optimisation using a statistical experimental design (2009), J. Ind. Microbiol. Biotechnol., 36, 671-678.
Organisms: Rhodococcus erythropolis
Protein: strain MTCC 1526, Rhodococcus erythropolis strain MTCC 1548 and Rhodococcus sp. strains MTCC 2574, 2678, 2683, 2794 and 3951 produce also amidase
Names used: amidase

Park, H.J.; Uhm, K.N.; Kim, H.K. R-stereoselective amidase from Rhodococcus erythropolis No. 7 acting on 4-chloro-3-hydroxybutyramide (2008), J. Microbiol. Biotechnol., 18, 552-559.
Organisms: Rhodococcus erythropolis, Rhodococcus erythropolis No. 7
Protein: B4XEY3 [Rhodococcus erythropolis, Rhodococcus erythropolis No. 7]
Substrates and products: 4-chloro-3-hydroxybutyramide + H2O -> 4-chloro-3-hydroxybutyric acid + NH3 [Rhodococcus erythropolis]; acetamide + H2O -> acetic acid + NH3 (also acyl transfer activity in the presence of hydroxylamine) [Rhodococcus erythropolis, Rhodococcus erythropolis No. 7]; acrylamide + H2O -> acrylic acid + NH3 (also acyl transfer activity in the presence of hydroxylamine) [Rhodococcus erythropolis, Rhodococcus erythropolis No. 7]; benzamide + H2O -> benzoic acid + NH3 (also acyl transfer activity in the presence of hydroxylamine) [Rhodococcus erythropolis, Rhodococcus erythropolis No. 7]; butyramide + H2O -> butyric acid + NH3 [Rhodococcus erythropolis]; isobutyramide + H2O -> isobutyric acid + NH3 [Rhodococcus erythropolis]; enantioselectivity toward (R)-4-chloro-3-hydroxybutyramide: e.e value 52% (conversion yield 57%) [Rhodococcus erythropolis, Rhodococcus erythropolis No. 7]; propionamide + H2O -> propionic acid + NH3 (also acyl transfer activity in the presence of hydroxylamine) [Rhodococcus erythropolis, Rhodococcus erythropolis No. 7]
Inhibitors (-): HgCl2 [Rhodococcus erythropolis]; iodoacetamide [Rhodococcus erythropolis]
KM: 0.04 mM for Benzamide [Rhodococcus erythropolis]; 0.18 mM for Isobutyramide [Rhodococcus erythropolis]; 0.18 mM for butyramide [Rhodococcus erythropolis]; 1.3 mM for Propionamide [Rhodococcus erythropolis]; 4.79 mM for Acrylamide [Rhodococcus erythropolis]; 5.57 mM for acetamide [Rhodococcus erythropolis]
kcat: 0.21 s-1 for acetamide [Rhodococcus erythropolis]; 0.48 s-1 for Benzamide [Rhodococcus erythropolis]; 0.58 s-1 for Acrylamide [Rhodococcus erythropolis]; 2.04 s-1 for butyramide [Rhodococcus erythropolis]; 4.03 s-1 for Propionamide [Rhodococcus erythropolis]; 5.68 s-1 for Isobutyramide [Rhodococcus erythropolis]
pH optimum: 8.5 (substrate: isobutyramide, no activity in Tris-HCl buffer) [Rhodococcus erythropolis]
Temperature optimum: 55 °C (substrate: isobutyramide, no activity in Tris-HCl buffer) [Rhodococcus erythropolis]
pH stability: 7-12 (30 min) [Rhodococcus erythropolis]
Thermal stability: 50 °C (up to 50°C, 30 min) [Rhodococcus erythropolis]
Names used: amidase [Rhodococcus erythropolis]

Han, W.W.; Wang, Y.; Zhou, Y.H.; Yao, Y.; Li, Z.S.; Feng, Y. Understanding structural/functional properties of amidase from Rhodococcus erythropolis by computational approaches (2009), J. Mol. Model., 15, 481-487.
Organisms: Rhodococcus erythropolis
Protein: amdA (P22984)
Names used: amidase

Politi, L.; Chiancone, E.; Giangiacomo, L.; Cervoni, L.; Scotto dAbusco, A.; Scorsino, S.; Scandurra, R. pH-, temperature- and ion-dependent oligomerization of Sulfolobus solfataricus recombinant amidase: a study with site-specific mutants (2009), Archaea, 2, 221-231.
Organisms: Saccharolobus solfataricus
Substrates and products: 2-toluamide + H2O -> 2-toluic acid + NH3; 3-phenyl-propionamide + H2O -> 3-phenyl-propionate + NH3; 4-methylbenzamide + H2O -> 4-methylbenzoic acid + NH3; acetamide + H2O -> acetate + NH3; benzamide + H2O -> benzoate + NH3; butyramide + H2O -> butyrate + NH3; indole-3-acetamide + H2O -> indole-3-acetate + NH3; isobutyramide + H2O -> isobutyrate + NH3; methacrylamide + H2O -> methacrylate + NH3; propionamide + H2O -> propionate + NH3
Metals and ions: NaCl (influences the oligomerization status of the enzyme. 60% octameric and 40% dimeric enzyme in absence of NaCl, 5% octameric and 95% dimeric enzyme at and above 150 mM NaCl, profile overview)
Inhibitors (-): diethylphosphoroamidate shows no inhibitory activity; phenylphosphorodiamidate (competitive inhibitor, the inhibitory effect is fully reversed by SSAM substrate benzamide, demonstrating the hydrophobicity of the active site)
KM: 0.125 mM for 2-toluamide (pH 5.0, 70°C, wild-type enzyme); 0.25 mM for cyclomaltohexaose (pH 5.0, 70°C, wild-type enzyme); 0.55 mM for metacrylamide (pH 5.0, 70°C, wild-type enzyme); 1.225 mM for indol-3-acetamide (pH 5.0, 70°C, wild-type enzyme); 2.325 mM for 3-phenyl-propionamide (pH 5.0, 70°C, wild-type enzyme); 4.975 mM for Isobutyramide (pH 5.0, 70°C, wild-type enzyme); 7.25 mM for Benzamide (pH 5.0, 70°C, wild-type enzyme); 8.55 mM for butyramide (pH 5.0, 70°C, wild-type enzyme); 12.25 mM for Propionamide (pH 5.0, 70°C, wild-type enzyme); 26.5 mM for acetamide (pH 5.0, 70°C, wild-type enzyme)
kcat: 0.425 s-1 for 2-toluamide (pH 5.0, 70°C, wild-type enzyme); 2.05 s-1 for indol-3-acetamide (pH 5.0, 70°C, wild-type enzyme); 5.75 s-1 for metacrylamide (pH 5.0, 70°C, wild-type enzyme); 6.1 s-1 for Benzamide (pH 5.0, 70°C, wild-type enzyme); 11.9 s-1 for cyclomaltohexaose (pH 5.0, 70°C, wild-type enzyme); 12.82 s-1 for 3-phenyl-propionamide (pH 5.0, 70°C, wild-type enzyme); 19.98 s-1 for butyramide (pH 5.0, 70°C, wild-type enzyme); 20.13 s-1 for acetamide (pH 5.0, 70°C, wild-type enzyme); 41.88 s-1 for Isobutyramide (pH 5.0, 70°C, wild-type enzyme); 101.9 s-1 for Propionamide (pH 5.0, 70°C, wild-type enzyme)
kcat/KM: 0.76 mM-1 s-1 for acetamide (pH 5.0, 70°C, wild-type enzyme); 2.125 mM-1 s-1 for indol-3-acetamide (pH 5.0, 70°C, wild-type enzyme); 2.8 mM-1 s-1 for butyramide (pH 5.0, 70°C, wild-type enzyme); 3.25 mM-1 s-1 for 2-toluamide (pH 5.0, 70°C, wild-type enzyme); 5.44 mM-1 s-1 for 3-phenyl-propionamide (pH 5.0, 70°C, wild-type enzyme); 7.41 mM-1 s-1 for Propionamide (pH 5.0, 70°C, wild-type enzyme); 7.5 mM-1 s-1 for Isobutyramide (pH 5.0, 70°C, wild-type enzyme); 10.4 mM-1 s-1 for Benzamide (pH 5.0, 70°C, wild-type enzyme); 11.81 mM-1 s-1 for metacrylamide (pH 5.0, 70°C, wild-type enzyme); 48.13 mM-1 s-1 for cyclomaltohexaose (pH 5.0, 70°C, wild-type enzyme)
Variants: D487N (site-specific mutagenesis, the D487N mutation is located in the center of the protein, far distant from the 33-48 segment. The mutant amidase, like the wild-type enzyme, responds to changes in pH and temperature with a conformational change affecting the dimer-octamer equilibrium); L34P (site-specific mutagenesis, the mutant amidase, in contrast to the wild-type enzyme, is unaffected by pH and temperature remaining always in the dimeric state); T319I (site-specific mutagenesis, the T319I mutation is located in a strand on the surface of the protein, which is far from, and opposite to, the N-terminal segment. The mutant amidase, like the wild-type enzyme, responds to changes in pH and temperature with a conformational change affecting the dimer-octamer equilibrium); Y41C (site-specific mutagenesis, the mutant amidase, in contrast to the wild-type enzyme, is unaffected by pH and temperature remaining always in the dimeric state)
Subunits: dimer (2 * 50000, SDS-PAGE); at pHs above pH 7.0 only dimers are present, but with decreasing pH dimers associate into octamers with complete oligomerization occurring at pH 3.0. Oligomerization also shows reversible temperature-dependence with octamer formation increasing with temperature from 36°C to between 70°C and 80°C. Increasing salt concentrations favor dissociation of the octamers, oligomerization profiles under different conditions, mechanism, dimer structure, modelling, overview
Molecular weight: 50000 Da (2 * 50000, SDS-PAGE); 110000 Da (gel filtration)
pH optimum: 5 (assay at)
pH range: wild-type and mutant enzymes, activity-pH relationships, profiles at different temperatures, overview
Temperature optimum: 70 °C (assay at)
Temperature range: wild-type and mutant enzymes, activity-temperature relationships, profiles at different pHs, overview
Names used: SSAM

Ohtaki, A.; Murata, K.; Sato, Y.; Noguchi, K.; Miyatake, H.; Dohmae, N.; Yamada, K.; Yohda, M.; Odaka, M. Structure and characterization of amidase from Rhodococcus sp. N-771: Insight into the molecular mechanism of substrate recognition (2010), Biochim. Biophys. Acta, 1804, 184-192.
Organisms: Rhodococcus sp. N-771
Protein: ami (Q7DKE4)
Reaction and mechanism: a monocarboxylic acid amide + H2O = a monocarboxylate + NH3 (amino acid residues Ser171, Ser195 and Lys96 are essential for catalytic activity, molecular mechanism of substrate recognition, overview)
Substrates and products: acetamide + H2O -> acetate + NH3; acrylamide + H2O -> acrylate + NH3 (low activity); benzamide + H2O -> benzoate + NH3 (preferred substrate); the Ser-cis Ser-Lys catalytic triad is located in the large domain. But the substrate-binding pocket is relatively narrow, due to the presence of the helix alpha13 in the small domain. The hydrophobic residues from the small domain are involved in recognizing the substrate. The small domain likely participates in substrate recognition and is related to the difference of substrate specificities among the AS family amidases; propionamide + H2O -> propionate + NH3
KM: 1.03 mM for Benzamide (pH 5.9, 55°C, recombinant wild-type enzyme); 19 mM for acetamide (pH 5.9, 55°C, recombinant wild-type enzyme); 24.1 mM for Acrylamide (pH 5.9, 55°C, recombinant wild-type enzyme); 34.2 mM for Propionamide (pH 5.9, 55°C, recombinant wild-type enzyme)
kcat: 2.1 s-1 for Acrylamide (pH 5.9, 55°C, recombinant wild-type enzyme); 20.2 s-1 for acetamide (pH 5.9, 55°C, recombinant wild-type enzyme); 155.3 s-1 for Propionamide (pH 5.9, 55°C, recombinant wild-type enzyme); 157.7 s-1 for Benzamide (pH 5.9, 55°C, recombinant wild-type enzyme)
kcat/KM: 0.087 mM-1 s-1 for Acrylamide (pH 5.9, 55°C, recombinant wild-type enzyme); 1.14 mM-1 s-1 for acetamide (pH 5.9, 55°C, recombinant wild-type enzyme); 4.54 mM-1 s-1 for Propionamide (pH 5.9, 55°C, recombinant wild-type enzyme); 153.5 mM-1 s-1 for Benzamide (pH 5.9, 55°C, recombinant wild-type enzyme)
Function: metabolism (RhAmidase belongs to amidase signature family, a group of amidase families, and is responsible for the degradation of amides produced from nitriles by nitrile hydratase)
Variants: S195A (catalytically inactive mutant)
Subunits: RhAmidase contains three domains: an N-terminal alpha-helical domain, a small domain, and a large domain. The N-terminal alpha-helical domain is not found in other AS family enzymes. The N-terminal alpha-helical domain is involved in the formation of the dimer structure and, together with the small domain, forms a narrow substrate-binding tunnel. Structure analysis and modelling of the dimeric enzyme, overview
pH optimum: 5.9
pH range: 5-8.8 (activity range, substrate acrylamide)
Temperature optimum: 50-55 °C (assay at)
Temperature range: 20-70 °C
Crystal structure: purified recombinant wild-type RhAmidase and mutant S195A in complex with benzamide, hanging drop vapor diffusion method, 20°C, mixing of 0.002 ml of protein solution containing 14 mg/ml protein in 10 mM Tris-HCl, pH 8.0, with 0.002 ml of reservoir solution containing 15% w/v PEG 4000, 100 mM magnesium chloride, 100 mM calcium chloride, 100 mM MES, pH 6.0, X-ray diffraction structure determination and analysis at 2.17 A and 2.32 A resolution, respectively, molecular replacement method
Cloning: expression of wild-type and mutant enzymes in Escherichia coli strain BL21
Purification: recombinant wild-type and mutant enzymes in Escherichia coli strain BL21 by anion exchange chromatography, ammonium sulfate fractionation, and a second different step of anion exchange chromatography
Names used: RhAmidase belongs to amidase signature, AS, family, a group of amidase families; RhAmidase

Park, H.J.; Uhm, K.N.; Kim, H.K. Biotransformation of amides to acids using a co-cross-linked enzyme aggregate of Rhodococcus erythropolis amidase (2010), J. Microbiol. Biotechnol., 20, 325-331.
Organisms: Rhodococcus erythropolis
Substrates and products: 4-chloro-3-hydroxybutyramide + H2O -> 4-chloro-3-hydroxybutyrate + NH3 (substrate of the soluble enzyme and of the immobilized, cross-linked enzyme); acetamide + H2O -> acetate + NH3 (substrate of the soluble enzyme and of the immobilized, cross-linked enzyme, low activity); acrylamide + H2O -> acrylate + NH3 (substrate of the soluble enzyme and of the immobilized, cross-linked enzyme); benzamide + H2O -> benzoate + NH3 (substrate of the soluble enzyme and of the immobilized, cross-linked enzyme); butyramide + H2O -> butyrate + NH3 (substrate of the soluble enzyme and of the immobilized, cross-linked enzyme); isobutyramide + H2O -> isobutyrate + NH3 (substrate of the soluble enzyme and of the immobilized, cross-linked enzyme, preferred substrate); propionamide + H2O -> propionate + NH3 (substrate of the soluble enzyme and of the immobilized, cross-linked enzyme)
Variants: generation of an immobilized, cross-linked enzyme aggregate by mixing of the recombinant, crude, soluble enzyme with bovine serum albumin, and ammonium sulfate precipitation, followed by cross-linking of the resultant precipitant with glutaraldehyde. The enzyme aggregate shows hydrolytic activity toward a variety of amide substrates, and increased reaction stability
pH optimum: 8 (immobilized, cross-linked enzyme aggregate)
Temperature optimum: 60 °C (immobilized, cross-linked enzyme aggregate)
Cloning: expression in Escherichia coli strain BL21(DE3)
Application: industry (the immobilized, cross-linked enzyme aggregate proves useful as a substitute for soluble amidase as a biocatalyst in the pharmaceutical and chemical industries)

Yue, Y.; Lian, J.; Tian, P.; Tan, T. Cloning of amidase gene from Rhodococcus erythropolis and expression by distinct promoters in Bacillus subtilis (2009), J. Mol. Catal. B, 56, 89-95.
Organisms: Rhodococcus erythropolis
Substrates and products: acrylamide + H2O -> acrylate + NH3
Metals and ions: Mg2+ required for enzyme activity
Subunits: x * 56000, recombinant enzyme, SDS-PAGE
Molecular weight: 56000 x * 56000, recombinant enzyme, SDS-PAGE
Temperature optimum: 37 assay at
Cloning: gene ami, expression in Bacillus subtilis and in Escherichia coli strain BL21 (DE3) using different promoters. Analysis of expression effect of different promoters in Bacillus subtilis using five distinct promoters, sacB, amyE, p43, degQ, aprE, and their native signal peptide genes, to separately construct five different vectors harboring ami gene, overview. The amyE promoter along with its native signal peptide gene is most effective
Organism: gene ami
pH Optimum: 7 assay at

Syed, M.; Ahmad, S.; Kusnin, N.; Shukor, M. Purification and characterization of amidase from acrylamide-degrading bacterium Burkholderia sp. strain DR.Y27 (2012), Afr. J. Biotechnol., 11, 329-336.
Organisms: Burkholderia sp., Burkholderia sp. DR.Y27
Protein: an acrylamide-degrading bacterium isolated from the grounds of a palm estate in Serdang, Selangor; previously isolated from the grounds of a palm estate in Serdang, Selangor [Burkholderia sp., Burkholderia sp. DR.Y27]
Substrates and products: 2-chloroacetamide + H2O -> 2-chloroacetate + NH3 [Burkholderia sp.]; acetamide + H2O -> acetate + NH3 [Burkholderia sp., Burkholderia sp. DR.Y27]; acetamide + H2O -> acetate + NH3 (best substrate) [Burkholderia sp., Burkholderia sp. DR.Y27]; acrylamide + H2O -> acrylate + NH3 [Burkholderia sp., Burkholderia sp. DR.Y27]; acrylamide + H2O -> acrylate + NH3 (best substrate) [Burkholderia sp.]; no activity with methacrylamide and nicotinamide [Burkholderia sp., Burkholderia sp. DR.Y27]; methacrylamide and nicotinamide are no substrates [Burkholderia sp., Burkholderia sp. DR.Y27]; propionamide + H2O -> propionate + NH3 [Burkholderia sp.]; propionamide + H2O -> propanoate + NH3 [Burkholderia sp.]; urea + H2O -> CO2 + 2 NH3 (reaction of EC 3.5.1.5) [Burkholderia sp.]; urea + H2O -> carbamic acid + NH3 [Burkholderia sp.]
Inhibitors (-): Ag+ [Burkholderia sp.]; Al3+ [Burkholderia sp.]; As3+ [Burkholderia sp.]; Cd2+ [Burkholderia sp.]; Co2+ [Burkholderia sp.]; Cr2+ [Burkholderia sp.]; Cs+ [Burkholderia sp.]; Cu2+ [Burkholderia sp.]; Fe2+ [Burkholderia sp.]; Hg2+ [Burkholderia sp.]; Li+ [Burkholderia sp.]; Mg2+ [Burkholderia sp.]; Mn2+ [Burkholderia sp.]; no inhibition by 2-mercaptoethanol and dithiotreitol; the metal ions tested show between 30% and 40% inhibition at 1 mM [Burkholderia sp.]; Ni2+ [Burkholderia sp.]; Pb2+ [Burkholderia sp.]; Se2+ [Burkholderia sp.]; WO42- [Burkholderia sp.]; Zn2+ [Burkholderia sp.]
KM: 0.27 mM for acetamide (pH 7.5, 30°C) [Burkholderia sp.]; 0.27 mM for acetamide (pH 8.0, 40°C) [Burkholderia sp.]; 1.21 mM for 2-chloroacetamide (pH 7.5, 30°C) [Burkholderia sp.]; 1.21 mM for 2-chloroacetamide (pH 8.0, 40°C) [Burkholderia sp.]; 1.88 mM for Urea (pH 7.5, 30°C) [Burkholderia sp.]; 1.88 mM for Urea (pH 8.0, 40°C) [Burkholderia sp.]; 2.39 mM for Acrylamide (pH 7.5, 30°C) [Burkholderia sp.]; 2.39 mM for Acrylamide (pH 8.0, 40°C) [Burkholderia sp.]; 4.29 mM for Propionamide (pH 7.5, 30°C) [Burkholderia sp.]; 4.29 mM for Propionamide (pH 8.0, 40°C) [Burkholderia sp.]
Specific activity: 10 µmol/min/mg (purified enzyme, pH 7.5, 30°C) [Burkholderia sp.]
Subunits: homotetramer (4 * 47000, SDS-PAGE) [Burkholderia sp.]; tetramer (4 * 47000, SDS-PAGE) [Burkholderia sp.]
Molecular weight: 47000 Da (4 * 47000, SDS-PAGE) [Burkholderia sp.]; 186000 Da (gel filtration) [Burkholderia sp.]
pH optimum: 8 [Burkholderia sp.]
pH range: 5.7-10.5 (activity range, 61% of maximal activity at pH 5.7, 30% at pH 10.5) [Burkholderia sp.]; 7.5-8 (activity range, at pH 5.7 and pH 9.5, the enzyme loses 39% and 33% of its activity respectively, and at pH 10.5, the loss in enzyme activity is at 70%) [Burkholderia sp.]
Temperature optimum: 40 °C [Burkholderia sp.]
Temperature range: 35-60 °C (activity range, sharp drop in activity above 50°C) [Burkholderia sp.]; 35-60 °C (activity range, activity decreases sharply at higher temperatures) [Burkholderia sp.]
Purification: native enzyme 11.15fold to homogeneity by two steps of anion exchange chromatography, followed by gel filtration [Burkholderia sp.]; native enzyme 11.2fold by anion exchange chromatography, and gel filtration [Burkholderia sp.]